IAR4, pyruvate dehydrogenase E1 component subunit alpha-2 (Arabidopsis thaliana)

Lipid-related gene in the LIPID MAPS Proteome Database (LMP011227). Gene ID 839031. UniProt Q8H1Y0.

Synonyms: F3I6.11; F3I6_11; IAA-CONJUGATE-RESISTANT 4; IAR4
Alternate names: pyruvate dehydrogenase E1 component subunit alpha-2
EC Number: 1.2.4.1
Summary: Arabidopsis thaliana pyruvate dehydrogenase E1a-like subunit. 81% identical to a previously characterized Arabidopsis mitochondrial PDH E1a-subunit, At1g59900
Catalytic Activity: Pyruvate + [dihydrolipoyllysine-residue acetyltransferase] lipoyllysine = [dihydrolipoyllysine-residue acetyltransferase] S-acetyldihydrolipoyllysine + CO(2).
Cofactor: Name=thiamine diphosphate; Xref=ChEBI:CHEBI:58937;
Disruption Phenotype: Reduced sensitivity to several IAA-amino acid conjugates. {ECO:0000269 PubMed:15173569}.
Enzyme Regulation: E1 activity is regulated by phosphorylation (inactivation) and dephosphorylation (activation) of the alpha subunit. {ECO:0000250}.
Function: The pyruvate dehydrogenase complex catalyzes the overall conversion of pyruvate to acetyl-CoA and CO(2). It contains multiple copies of three enzymatic components: pyruvate dehydrogenase (E1), dihydrolipoamide acetyltransferase (E2) and lipoamide dehydrogenase (E3).
Subcellular Location: Mitochondrion matrix {ECO:0000269 PubMed:14671022}.
Subunit: Tetramer of 2 alpha and 2 beta subunits. {ECO:0000250}.
KEGG pathways: Carbon metabolism; Citrate cycle (TCA cycle); Glycolysis / Gluconeogenesis
GO function: cobalt ion binding (IDA); pyruvate dehydrogenase (acetyl-transferring) activity (IEA); zinc ion binding (IDA)
GO process: glycolytic process (IEA); response to salt stress (IEP)
GO component: cytosol (IDA); mitochondrion (IDA); nucleus (IDA)
Domains: Dehydrogenase, E1 component; Pyruvate dehydrogenase (acetyl-transferring) E1 component, alpha subunit, subgroup y; Thiamin diphosphate-binding fold